oc90 (ZFIN:ZDB-GENE-070912-300)
Organism: Danio rerio
Type: Gene Ontology causal activity model

Annotated activities:
- oc90 acts causally upstream of or within otolith development [genetic interaction: PMID 18000829]